Sedoheptulose 1,7-bisphosphate (cpd00349) in ModelSEED biochemistry

formula C7H12O13P2, charge -4, mass 368.0; SMILES O=C(COP(=O)([O-])[O-])[C@@H](O)[C@H](O)[C@H](O)[C@H](O)COP(=O)([O-])[O-]; InChIKey OKHXOUGRECCASI-SHUUEZRQSA-J

Synonyms: 1,7-di-O-phosphonato-D-altro-hept-2-ulose; D-Sedoheptulose 1,7-bisphosphate; D-altro-Heptulose 1,7-biphosphate; D-sedoheptulose 1,7-bisphosphate; D-sedoheptulose-1,7-P2; D-sedoheptulose-1,7-bisphosphate; D-sedoheptulose-1,7-diphosphate; SBP

KEGG C00447; MetaCyc D-SEDOHEPTULOSE-1-7-P2; ChEBI 58335; BiGG s17bp

Formed in:
- ATP + Sedoheptulose7-phosphate <=> ADP + H+ + Sedoheptulose 1,7-bisphosphate (rxn01343, EC 2.7.1.11)
- CTP + Sedoheptulose7-phosphate <=> H+ + CDP + Sedoheptulose 1,7-bisphosphate (rxn01346, EC 2.7.1.11)
- UTP + Sedoheptulose7-phosphate <=> UDP + H+ + Sedoheptulose 1,7-bisphosphate (rxn01347, EC 2.7.1.11)
- ITP + Sedoheptulose7-phosphate <=> H+ + IDP + Sedoheptulose 1,7-bisphosphate (rxn01348, EC 2.7.1.11)
- ATP + Sedoheptulose7-phosphate => 3 ADP + Sedoheptulose 1,7-bisphosphate (rxn31658, EC 2.7.1.11)
- Sedoheptulose 1,7-bisphosphate [inside] <=> Sedoheptulose 1,7-bisphosphate [outside] (rxn32263)
- PPi + Sedoheptulose7-phosphate <=> Phosphate + H+ + Sedoheptulose 1,7-bisphosphate (rxn60152)
Consumed in:
- Sedoheptulose 1,7-bisphosphate <=> Glycerone-phosphate + D-Erythrose4-phosphate (rxn01334, EC 4.1.2.-, 4.1.2.13)
- H2O + Sedoheptulose 1,7-bisphosphate => Phosphate + Sedoheptulose7-phosphate (rxn01345, EC 3.1.3.11, 3.1.3.37)
- H2O + Sedoheptulose 1,7-bisphosphate <=> Phosphate + C00281 (rxn31659, EC 3.1.3.11)